Organism: Mycobacterium tuberculosis (strain CDC 1551 / Oshkosh)

Sub-pathway: L-homocysteine from S-adenosyl-L-homocysteine
Step 1 of 1: Adenosylhomocysteinase, gene ahcY (MT3346), UniProt P9WGV2, EC 3.13.2.1
  S-adenosyl-L-homocysteine + H2O = L-homocysteine + adenosine [RHEA:21708]
  Cofactors: NAD(+)
  Location: Cytoplasm
  Evidence for the pathway: by sequence model

Pathway: L-homocysteine biosynthesis (amino-acid biosynthesis) in Mycobacterium tuberculosis (strain CDC 1551 / Oshkosh).
